Antiretroviral Therapy Down-regulates Innate Antiviral Response Genes in Patients with AIDS in Sub-Saharan Africa
Antiretroviral Therapy Down-regulates Innate Antiviral Response Genes in Patients with AIDS in Sub-Saharan Africa. David R. Boulware, et al. J Acquir Immune Defic Syndr. ;55(4):428-438. PMC3159954, F2

The biological network of genes within the type-I interferon-signaling pathway is shown. Genes colored in blue were down-regulated with ART, with the intensity of blue reflecting the degree of down-regulation.

Candidate Homo sapiens genes, from OCR of the figure and alias matching: TYK2, JAK1, STAT2, IRF9, IFIT3, PSMB8
Candidate Mus musculus genes, from OCR of the figure and alias matching: Tyk2, Jak1, Stat2, Irf9, Ifit3, Psmb8
